# Nocardicin C + 2 Reduced ferredoxin + Oxygen + 2 H+ <=> 2'-N-Hydroxynocardicin C + 2 Oxidized ferredoxin + H2O
KEGG reaction R13423

Equation:
Nocardicin C + 2 Reduced ferredoxin + Oxygen + 2 H+ <=> 2'-N-Hydroxynocardicin C + 2 Oxidized ferredoxin + H2O

Compounds:
H2O (C00001, H2O)
Oxygen (C00007, O2)
H+ (C00080, H)
Reduced ferredoxin (C00138)
Oxidized ferredoxin (C00139)
Nocardicin C (C17351, C23H26N4O8)
2'-N-Hydroxynocardicin C (C22982, C23H26N4O9)

Enzymes:
nocardicin C N-oxygenase (EC 1.14.15.43)

Comment:
the first step of three-step reaction (see R10882, R13423+R13424+R13425)
